2-deoxy-D-ribose 1-phosphate degradation in Staphylococcus aureus (strain MRSA252)

Class: Carbohydrate degradation

Sub-pathway: D-glyceraldehyde 3-phosphate and acetaldehyde from 2-deoxy-alpha-D-ribose 1-phosphate
Step 1 of 2: Phosphopentomutase, gene deoB (SAR0141), UniProt Q6GKG6, EC 5.4.2.7
  2-deoxy-alpha-D-ribose 1-phosphate = 2-deoxy-D-ribose 5-phosphate [RHEA:27658]
  alpha-D-ribose 1-phosphate = D-ribose 5-phosphate [RHEA:18793]
  Cofactors: Mn(2+)
  Location: Cytoplasm
  Evidence for the pathway: by sequence model
Step 2 of 2: Deoxyribose-phosphate aldolase 1, gene deoC1 (SAR0140), UniProt Q6GKG7, EC 4.1.2.4
  2-deoxy-D-ribose 5-phosphate = D-glyceraldehyde 3-phosphate + acetaldehyde [RHEA:12821]
  Location: Cytoplasm
  Function: Catalyzes a reversible aldol reaction between acetaldehyde and D-glyceraldehyde 3-phosphate to generate 2-deoxy-D-ribose 5-phosphate.
  Evidence for the pathway: by sequence model
Step 2 of 2: Deoxyribose-phosphate aldolase 2, gene deoC2 (SAR2225), UniProt Q6GET8, EC 4.1.2.4
  2-deoxy-D-ribose 5-phosphate = D-glyceraldehyde 3-phosphate + acetaldehyde [RHEA:12821]
  Location: Cytoplasm
  Evidence for the pathway: by sequence model
